Core signaling pathways in embryonic stem cells and cancer stem cells
Common stemness regulators of embryonic and cancer stem cells. Christiana Hadjimichael, et al. World J Stem Cells. 2015 Oct 26;7(9):1150-1184. PMC4620423, Figure 1

Core signaling pathways in embryonic stem cells and cancer stem cells. A: Mouse ESCs require concerted LIF/BMP signaling to sustain self-renewal and pluripotency, whereas hESC pluripotency depends on the activity of the TGF-β and the FGF pathway. Wnt signaling is important for pluripotency in both species; B: Wnt, Hedgehog, Notch and FGF signaling pathways are associated with CSC self-renewal, while BMP signaling is implicated in CSC differentiation. The TGF-β/Activin/Nodal pathway has a controversial role in CSCs depending on cancer type. ESCs: Embryonic stem cells; CSCs: Cancer stem cells; hESC: Human ESCs; APC: Adenomatous polyposis coli; Dsh: Dishevelled; FGF: Fibroblast growth factor; GSK3: Glycogen synthase kinase 3; JAK: Janus-family tyrosine kinase; LRP: Lipoprotein receptor-related protein; PKC: Protein kinase C; SUFU: Suppressor of fused homolog; TCF/LEF: Tcell factor/Lymphocyte enhancer binding factor.

Possible Homo sapiens genes, matched automatically to the figure's text: NODAL, LIF, SMAD2, SMAD3, SMAD5, SMAD1, GAB1, STAT3, SMAD4, CTNNB1, APC, CDK1, FOS, SMO, PTCH1, SUFU, GLI1, GLI2, BMI1, LIFR
